5-phospho-alpha-D-ribose 1-diphosphate biosynthesis in Brucella suis biovar 1 (strain 1330)

Class: Metabolic intermediate biosynthesis

Sub-pathway: 5-phospho-alpha-D-ribose 1-diphosphate from D-ribose 5-phosphate (route I)
Step 1 of 1: Ribose-phosphate pyrophosphokinase, gene prs (BR1533), UniProt Q8FZF0, EC 2.7.6.1
  D-ribose 5-phosphate + ATP = 5-phospho-alpha-D-ribose 1-diphosphate + AMP + H(+) [RHEA:15609]
  Cofactors: Mg(2+)
  Location: Cytoplasm
  Evidence for the pathway: by sequence model
